# hypothetical protein (PA0660)

Organism: Pseudomonas aeruginosa PAO1
Location: Cytoplasmic
General function: oxidation-reduction process
Specific function: catalytic activity, nitronate monooxygenase activity